L-proline biosynthetic process (GO:0055129), L-proline catabolic process (GO:0006562), L-glutamine biosynthetic process (GO:1901704)
GO-CAM causal activity model. Organism: Schizosaccharomyces pombe, Schizosaccharomyces pombe 972h-.

Activities:
1. arginase activity, enabled by car1 [GO_REF:0000033, PMID 20435771, PMID 7985419]
   occurs in: cytosol [GO_REF:0000111]
   output: L-ornithinium(1+) (located in cytosol) [GO_REF:0000033, PMID 20435771, PMID 7985419]; urea (located in cytosol)
   part of: urea cycle [PMID 20435771]

2. arginase activity, enabled by aru1 [GO_REF:0000033, PMID 20435771]
   occurs in: cytosol [GO_REF:0000033, PMID 16823372]
   output: L-ornithinium(1+) (located in cytosol) [GO_REF:0000033, PMID 20435771]; urea (located in cytosol) [GO_REF:0000033, PMID 20435771]
   part of: urea cycle [GO_REF:0000033]

3. L-ornithine transmembrane transporter activity, enabled by ort1 [GO_REF:0000024]
   occurs in: mitochondrial inner membrane [GO_REF:0000024]
   output: L-ornithinium(1+) (located in cytosol) [GO_REF:0000024]
   part of: mitochondrial L-ornithine transmembrane transport [GO_REF:0000024]

4. L-ornithine transaminase activity, enabled by car2 [GO_REF:0000033]
   L-ornithinium(1+) (located in cytosol) + 2-oxo monocarboxylic acid anion (located in cytosol) => L-glutamic 5-semialdehyde zwitterion (located in cytosol) + 1-pyrroline-5-carboxylate (located in cytosol) [GO_REF:0000033]
   occurs in: cytosol [PMID 16823372]
   part of: L-arginine catabolic process [GO_REF:0000033, PMID 20460254]

5. glutamate-5-semialdehyde dehydrogenase (NADP+) activity, enabled by pro1 [GO_REF:0000033]
   L-gamma-glutamyl phosphate(2-) (located in cytosol) => L-glutamic 5-semialdehyde zwitterion (located in cytosol) + 1-pyrroline-5-carboxylate (located in cytosol) [GO_REF:0000033]
   occurs in: cytosol [PMID 16823372]
   part of: L-proline biosynthetic process [PMID 17248775]

6. pyrroline-5-carboxylate reductase activity, enabled by pro3 [GO_REF:0000033]
   1-pyrroline-5-carboxylate (located in cytosol) => L-proline zwitterion (located in cytosol) [GO_REF:0000033]
   occurs in: cytosol [PMID 16823372]
   part of: L-proline biosynthetic process [GO_REF:0000033]

7. proline-tRNA ligase activity, enabled by SPBC24C6.03 [GO_REF:0000033]
   input: L-proline zwitterion (located in mitochondrial matrix); SPMITTRNAPRO.01
   occurs in: mitochondrial matrix [GO_REF:0000111]
   part of: tRNA aminoacylation for mitochondrial protein translation [GO_REF:0000033]

8. L-proline transmembrane transporter activity, enabled by protein
   L-proline zwitterion (located in cytosol) => L-proline zwitterion (located in mitochondrial matrix)
   occurs in: mitochondrial membrane
   part of: proline transport

9. proline dehydrogenase activity, enabled by put1 [GO_REF:0000033]
   L-proline zwitterion (located in mitochondrial matrix) => 1-pyrroline-5-carboxylate (located in mitochondrial matrix)
   occurs in: mitochondrial matrix [GO_REF:0000024]
   part of: L-proline catabolic process [GO_REF:0000033]

10. L-glutamate gamma-semialdehyde dehydrogenase (NAD+) activity, enabled by put2 [GO_REF:0000033]
   L-glutamic 5-semialdehyde zwitterion (located in mitochondrial matrix) + 1-pyrroline-5-carboxylate (located in mitochondrial matrix) => L-glutamate(1-) (located in mitochondrial matrix) [GO_REF:0000033]
   occurs in: mitochondrial matrix [GO_REF:0000033]
   part of: L-proline catabolic process [GO_REF:0000033]

11. glutamate-tRNA ligase activity, enabled by mse1 [GO_REF:0000033]
   input: L-glutamate(1-) (located in mitochondrial matrix) [GO_REF:0000033]; SPMITTRNAGLU.01
   occurs in: mitochondrial matrix [GO_REF:0000111]
   part of: tRNA aminoacylation for protein translation [GO_REF:0000033]

12. glutamine synthetase activity, enabled by gln1 [GO_REF:0000033, PMID 13760, PMID 28982178, PMID 2900077, PMID 7773104]
   L-glutamate(1-) (located in cytosol) + ammonium (located in cytosol) => L-glutamine zwitterion (located in cytosol)
   occurs in: cytosol [PMID 16823372]
   part of: L-glutamine biosynthetic process [GO_REF:0000033, PMID 2900077, PMID 7773104]

13. glutaminyl-tRNA synthase (glutamine-hydrolyzing) activity, enabled by glutamyl-tRNA(Gln) amidotransferase complex (made of gta1, gta2, gta3) [GO_REF:0000111]
   input: L-glutamine zwitterion (located in mitochondrial matrix); SPMITTRNAGLN.01
   occurs in: mitochondrial matrix [GO_REF:0000111]
   part of: tRNA aminoacylation [GO_REF:0000111]

14. L-glutamine transmembrane transporter activity, enabled by protein
   L-glutamine zwitterion (located in cytosol) => L-glutamine zwitterion (located in mitochondrial matrix)
   occurs in: mitochondrial membrane
   part of: L-glutamine transport

15. glutamate 5-kinase activity, enabled by pro2 [GO_REF:0000033]
   L-glutamate(1-) (located in cytosol) => L-gamma-glutamyl phosphate(2-) (located in cytosol)
   occurs in: cytosol [GO_REF:0000033]
   part of: L-proline biosynthetic process [PMID 17248775]

Gene products: SPBC24C6.03, SPMITTRNAGLN.01, SPMITTRNAGLU.01, SPMITTRNAPRO.01, aru1, car1, car2, gln1, gta1, gta2, gta3, mse1, ort1, pro1, pro2, pro3, put1, put2